(GlcA)2(GlcN)1(GlcNAc)1(S)3 (cpd21728) in ModelSEED biochemistry

KEGG G13036

Formed in:
- H2O + (GlcA)2(GlcN)1(GlcNAc)1(LIdoA)1(S)3 <=> L-Iduronic acid + (GlcA)2(GlcN)1(GlcNAc)1(S)3 (rxn39869)
Consumed in:
- H2O + (GlcA)2(GlcN)1(GlcNAc)1(S)3 <=> Sulfate + (GlcA)2(GlcN)1(GlcNAc)1(S)2 (rxn39870)